NMA111
Saccharomyces cerevisiae S288C, Gene Ontology annotations (SGD)

Regulator gene: S000005067, Nma111p

Targets (1):
- ROQ1 (S000003680), Roq1p: target of serine-type endopeptidase activity, mutant phenotype, during or as part of cellular response to stress, PMID 29861160
